Gps2: innate immunity interactions
Curated in InnateDB. Organism: Mus musculus.

Hp interacts with Gps2 (physical association). chromatin immunoprecipitation assay, macrophage, bone marrow, PMID 21331046